One subsystem of Recon 2, a genome-scale metabolic model of Homo sapiens, version 2.04: 37 reactions and 32 genes.

reaction | equation | compartment | EC | gene rule | PMID
2-Aminoacrylate sulfotransferase | 2-aminoacrylic acid + NADPH + (2R,3S,4R,5R)-5-(6-amino-9H-purin-9-yl)-4-hydroxy-2-({[(sulfonatooxy)phosphinato]oxy}methyl)oxolan-3-yl phosphate => L-cysteate(1-) + NADP+ + adenosine 3',5'-bismonophosphate(4-) | cytosol | - | SULT1A3 | 3346220, 6351723
L-Cysteate:2-oxoglutarate aminotransferase | L-cysteate(1-) + 2-Oxoglutarate <=> L-glutamate(1-) + 3-sulfonatopyruvate(2-) | cytosol | 2.6.1.1 | GOT1 | 3346220
L-sulfolactate dehydrogenase (NAD+) | NAD+ + (S)-3-sulfonatolactate(2-) <=> H+ + NADH + 3-sulfonatopyruvate(2-) | cytosol | 1.1.1.272 | (MDH1) or (MDH1B) | 15758220, 3346220
cysteine transaminase | 2-Oxoglutarate + L-cysteine <=> L-glutamate(1-) + 3-mercaptopyruvate | cytosol | 2.6.1.3 | GOT1 | 15189131, 7113743
3-Mercaptolactate:NAD+ oxidoreductase | NAD+ + 3-Mercaptolactate <=> H+ + NADH + 3-mercaptopyruvate | cytosol | 1.1.1.27 | (LDHAL6B) or (LDHB and LDHA) or (UEVLD) or (LDHC) or (LDHC) or (LDHB) or (LDHAL6A) or (LDHA) | 7054184
3-mercaptopyruvate sulfurtransferase | hydrogen cyanide + 3-mercaptopyruvate => H+ + pyruvate + thiocyanate | cytosol | 2.8.1.2 | MPST | 4828222
3-sulfino-alanine transaminase (irreversible) | H+ + 2-Oxoglutarate + 3-Sulfino-L-alanine => L-glutamate(1-) + 3-Sulfinopyruvate | cytosol | 2.6.1.1 | GOT1 | 3346220
3-sulfinopyruvate hydrolase (spotaneous reaction) | H2O + 3-Sulfinopyruvate => H+ + pyruvate + Sulfite | cytosol | 3.13.1 | - | 3346220
sulfite oxidase | H2O [cytosol] + Sulfite [cytosol] + 2 Ferricytochrome c [mitochondrion] => 2 H+ [cytosol] + 2 Ferrocytochrome C [mitochondrion] + sulfate [cytosol] | several | 1.8.2.1 | SUOX | 14729666
Formation of sulfocysteine | H+ + Sulfite + L-cysteine <=> S-Sulfo-L-cysteine | cytosol | - | - | 2621485
3-sulfino-alanine transaminase (irreversible), mitochondrial | H+ + 2-Oxoglutarate + 3-Sulfino-L-alanine => L-glutamate(1-) + 3-Sulfinopyruvate | mitochondrion | 2.6.1.1 | GOT2 | 3346220
3-sulfinopyruvate hydrolase (spotaneous reaction), mitochondrial | H2O + 3-Sulfinopyruvate => H+ + pyruvate + Sulfite | mitochondrion | 3.13.1 | - | 3346220
Sulfite:oxygen oxidoreductase Sulfur metabolism EC:1.8.3.1 | O2 + H2O + Sulfite => Hydrogen peroxide + sulfate | mitochondrion | 1.8.3.1 | SUOX | 12763039, 16475804, 17459792
cysteine transaminase (mitochondrial) | 2-Oxoglutarate + L-cysteine <=> L-glutamate(1-) + 3-mercaptopyruvate | mitochondrion | 2.6.1.3 | GOT2 | 15189131, 754189
L-Cysteate:2-oxoglutarate aminotransferase, mitochondrial | 2-Oxoglutarate + L-cysteate(1-) <=> L-glutamate(1-) + 3-sulfonatopyruvate(2-) | mitochondrion | 2.6.1.1 | GOT2 | 3346220
L-sulfolactate dehydrogenase (NAD+), mitochondrial | NAD+ + (S)-3-sulfonatolactate(2-) <=> H+ + NADH + 3-sulfonatopyruvate(2-) | mitochondrion | 1.1.1.37 | MDH2 | 15758220, 3346220
adenosylhomocysteinase | H2O + S-Adenosyl-L-homocysteine <=> Adenosine + L-homocysteine | cytosol | 3.3.1.1 | (AHCY) or (AHCYL1) or (AHCYL1) | 12590576, 2596825
cystathionine beta-synthase | L-homocysteine + L-serine => H2O + L-cystathionine | cytosol | 4.2.1.22 | CBS | 681363, 9790750
cystathionine g-lyase | H2O + L-cystathionine => Ammonium + 2-Oxobutanoate + L-cysteine | cytosol | 4.4.1.1 | (CTH) or (CTH) | 10727430, 15189131
Glutathione:cystine oxidoreductase | L-cystine + 2 Reduced glutathione <=> 2 L-cysteine + Oxidized glutathione | cytosol | 1.8.4.4 | - | 15189131, 932033
3-mercaptolactate:cysteine reductase | NAD+ + L-cysteine + 3-Mercaptolactate => H+ + NADH + 3-mercaptolactate-cysteine disulfide | cytosol | - | - | 6945862
NADPH:CoA-glutathione oxidoreductase EC:1.8.1.9 | NADP+ + 2 L-cysteine <=> H+ + NADPH + L-cystine | cytosol | 1.8.1.9 | TXNRD2 or TXNRD1 | 18042542
L-Cystine Lysteine-lyase (deaminating) | H2O + L-cystine => Ammonium + pyruvate + 3-disulfanyl-L-alanine | cytosol | 4.4.1.1 | - | 15189131
methionine synthase | 5-Methyltetrahydrofolate + L-homocysteine => H+ + 5,6,7,8-Tetrahydrofolate + L-methionine | cytosol | 2.1.1.13 | MTR | 8968736, 9013615
methionine adenosyltransferase | H2O + ATP + L-methionine => phosphate + S-Adenosyl-L-methionine + Diphosphate | cytosol | 2.5.1.6 | (MAT1A) or (MAT2B and MAT2A) or (MAT2B and MAT2A) | -
RE2640 | H2O + N-Acetylmethionine <=> acetate + L-methionine | cytosol | 3.5.1.14 | ACY1 | 9518469
RE1933 | H2O + homocysteine thiolactone <=> H+ + L-homocysteine | cytosol | 3.1.1.2 | - | 11226414, 12234471
DNA (cytosine-5-)-methyltransferase, nucleus | S-Adenosyl-L-methionine + DNA => S-Adenosyl-L-homocysteine + H+ + DNA 5-methylcytosine | nucleus | 2.1.1.37 | (TRDMT1) or (DNMT3A) or (DNMT1) or (TRDMT1) or (TRDMT1) or (DNMT3A) or (DNMT3B) or (DNMT3B) or (DNMT3B) or (TRDMT1) or (DNMT3B) or (TRDMT1) or (DNMT3A) or (DNMT3A) or (TRDMT1) | 1594447
L-sulfolactate transport (cytosol to extracellular) | (S)-3-sulfonatolactate(2-) [cytosol] => (S)-3-sulfonatolactate(2-) [extracellular space] | several | - | - | 15758220
Virtual reaction/potential definition | S-Adenosylmethioninamine => 5-Methylthioadenosine + Adenosylmethioninamine-potential | cytosol | - | - | - Closed in the default model.
L-Serine hydro-lyase (adding homocysteine) Glycine, serine and threonine metabolism EC:4.2.1.22 | H+ + L-serine + hydrosulfide => H2O + L-cysteine | cytosol | 4.2.1.22 | CBS or LOC102724560 | 681363
Putrescine:oxygen oxidoreductase (deaminating) Urea cycle and metabolism of amino groups EC:1.4.3.6 | H2O + O2 + Putrescine <=> Ammonium + Hydrogen peroxide + 4-Aminobutanal | extracellular space | 1.4.3.6 | AOC1 | 12072962, 15795708, 17006978, 6403048
RE2030 | Acetyl-CoA + L-methionine <=> H+ + CoA + N-Acetylmethionine | mitochondrion | 2.3.1.1 | NAGS | 12459178, 12594532
RE2156 | Acetyl-CoA + L-cystathionine <=> H+ + CoA + N-acetyl-L-cystathionine | mitochondrion | 2.3.1.1 | NAGS | 7126172
RE2223 | Acetyl-CoA + L-cysteine <=> H+ + CoA + N-acetyl-L-cysteine | mitochondrion | 2.3.1.1 | NAGS | 7126172, 8898873
RE3009 | (2R,3S,4R,5R)-5-(6-amino-9H-purin-9-yl)-4-hydroxy-2-({[(sulfonatooxy)phosphinato]oxy}methyl)oxolan-3-yl phosphate + Reduced thioredoxin => 2 H+ + adenosine 3',5'-bismonophosphate(4-) + Sulfite + Oxidized thioredoxin | cytosol | - | SULT1A3 | -
Hypotaurine Oxidase, Extracellular | O2 + 2 Hypotaurine => 2 Taurine | extracellular space | - | - | -

Genes: SULT1A3, GOT1, GOT2, AHCY, AHCYL1, CTH, CBS, TRDMT1, DNMT3A, DNMT1, DNMT3B, LDHAL6B, LDHB, LDHA, UEVLD, LDHC, LDHAL6A, MPST, MAT1A, MAT2B, MAT2A, MTR, MDH1, MDH1B, MDH2, SUOX, TXNRD2, TXNRD1, LOC102724560, AOC1, NAGS, ACY1

Subsystem: Methionine and cysteine metabolism